A compound

[Properties]
- Formula: C22H24N2O8
- Exact mass: 444.1533
- Mol weight: 444.43

[Reactions]
- this compound + Coenzyme F420 <=> 5a,11a-Dehydrotetracycline + Reduced coenzyme F420 (R05459, EC 1.3.98.4)
- this compound + NADPH + H+ + Oxygen <=> 11a-Hydroxytetracycline + NADP+ + H2O (R11449, EC 1.14.13.231)
- this compound + FADH2 + Cl- + Oxygen + H+ <=> Chlortetracycline + FAD + 2 H2O (R11478, EC 1.14.19.49)

[Pathways]
- Tetracycline biosynthesis (map00253)
- Biosynthesis of type II polyketide products (map01057)
- Metabolic pathways (map01100)
- Biosynthesis of secondary metabolites (map01110)
- Bile secretion (map04976)

[Modules]
- Tetracycline/oxytetracycline biosynthesis, pretetramide => tetracycline/oxytetracycline (M00780)
- Chlortetracycline biosynthesis, pretetramide => chlortetracycline (M00823)

[Classification]
- Compounds with biological roles > Antibiotics > Polyketides and nonribosomal peptides > Tetracyclines
- Lipids > PK  Polyketides > PK07 Linear tetracyclines
- Secondary metabolites in pathway maps [br08011.html] > Biosynthetic pathways and modules of secondary metabolites

The compound described above: Tetracycline
KEGG compound C06570

[Comment]
- Same as: D00201

[Cross-references]
- CAS: 60-54-8
- PubChem: 8799
- ChEBI: 27902
- PDB-CCD: TAC[PDBj]
- J-GLOBAL: J209.316B
